Synthesis of PIPs at the Golgi membrane

Organism: Homo sapiens
Source: Reactome R-HSA-1660514; GO: phosphatidylinositol biosynthetic process (GO:0006661)

At the Golgi membrane, phosphatidylinositol 4-phosphate (PI4P) is primarily generated from phosphorylation of phosphatidylinositol (PI). Other phosphoinositides are also generated by the action of various kinases and phosphatases such as: phosphatidylinositol 3-phosphate (PI3P), phosphatidylinositol 3,4-bisphosphate (PI(3,4)P2), phosphatidylinositol 3,5-bisphosphate (PI(3,5)P2) (Godi et al. 1999, Minogue et al. 2001, Rohde et al. 2003, Sbrissa et al. 2007, Sbrissa et al. 2008, Domin et al. 2000, Arcaro et al. 2000).
PMID: 18950639, 17556371, 14527956, 10766823, 10559940, 11279162, 10805725

Part of: PI Metabolism

Steps in order:

Reaction 1: PI(4,5)P2 is dephosphorylated to PI4P by OCRL/INPP5E at the Golgi membrane
Equation: H2O [cytosol] + PIP2 [Golgi membrane] → PI4P [Golgi membrane] + Pi [cytosol]
Catalyst: OCRL/INPP5E [cytosol], phosphatidylinositol-4,5-bisphosphate 5-phosphatase activity (EC 3.1.3.36)
At the Golgi membrane, phosphatidylinositol 4-phosphate (PI4P) inositol polyphosphate 5-phosphatase OCRL-1 (OCRL) (Choudhury et al. 2009, Suchy et al. 1995, Zhang et al. 1995) and 72 kDa inositol polyphosphate 5-phosphatase (INPP5E) (Bilas et al. 2009) dephosphorylate phosphatidylinositol 4,5-bisphosphate (PI(4,5)P2) to form phosphatidylinositol 4-phosphate (PI4P). INPP5E is located in the Golgi membrane, mediated by its N-terminal proline-rich domain (Kong et al. 2000).
Where:
  PIP2 = 1-phosphatidyl-1D-myo-inositol 4,5-bisphosphate(5-)
  PI4P = 1-phosphatidyl-1D-myo-inositol 4-phosphate
  OCRL/INPP5E = any of OCRL, INPP5E
PMID: 8634694, 10806194, 19668216, 7761412, 19211563, 10764818
Next: step 10, step 4
Leads on, in another pathway, to: PI4P transports from the Golgi membrane to the plasma membrane (in PIPs transport between Golgi and plasma membranes)

Reaction 2: PI4KB binds to ARF1/3:GTP at the Golgi membrane
Equation: PI4KB [cytosol] + ARF1/3:GTP [Golgi membrane] → ARF1/3:GTP:PI4KB [Golgi membrane]
Catalyst: ARF1/3:GTP [Golgi membrane], 1-phosphatidylinositol 4-kinase activator activity
At the Golgi membrane, ADP-ribosylation factor 1 and 3 (ARF1 and ARF3) complexed to GTP bind to phosphatidylinositol 4-kinase beta (PI4KB) and activate it (Haynes et al. 2007, Wong et al. 1997, Godi et al. 1999).
Where:
  ARF1/3:GTP = any of ARF1:GTP, ARF3:GTP
  ARF1:GTP = complex of GTP, Arf1
  ARF3:GTP = complex of GTP, ARF3
  ARF1/3:GTP:PI4KB = complex of PI4KB, ARF1/3:GTP
PMID: 9148941, 17555535, 10559940
Next: step 3

Reaction 3: PI is phosphorylated to PI4P by PI4KB at the Golgi membrane
Equation: PI [Golgi membrane] + ATP [cytosol] → PI4P [Golgi membrane] + ADP [cytosol]
Catalyst: ARF1/3:GTP:PI4KB [Golgi membrane], 1-phosphatidylinositol 4-kinase activity (active unit: PI4KB) (EC 2.7.1.67)
At the Golgi membrane, activated phosphatidylinositol 4-kinase beta (PI4KB) complexed to ADP-ribosylation factor 1/3 (ARF1/3) phosphorylates phosphatidylinositol (PI) to phosphatidylinositol 4-phosphate (PI4P) (Suzuki et al. 1997).
Where:
  PI = 1-phosphatidyl-1D-myo-inositol(1-)
PMID: 9405935
Follows, from another pathway: PI is exchanged with PC by PITPNB (in PI and PC transport between ER and Golgi membranes)
Next: step 10, step 4
Leads on, in another pathway, to: PI4P transports from the Golgi membrane to the plasma membrane (in PIPs transport between Golgi and plasma membranes)

Reaction 4: PI4P is dephosphorylated to PI by SACM1L at the Golgi membrane
Equation: PI4P [Golgi membrane] → Pi [cytosol] + PI [Golgi membrane]
Catalyst: SACM1L [Golgi membrane], phosphatidylinositol phosphate 4-phosphatase activity
At the Golgi membrane, phosphatidylinositide phosphatase SAC1 (SACM1L) efficiently dephosphorylates phosphatidylinositol 4-phosphate (PI4P), and to a lesser extent phosphatidylinositol 3-phosphate (PI3P), to phosphatidylinositol (PI). No significant activity of this enzyme towards phosphatidylinositol 3,5-bisphosphate (PI(3,5)P2) was detected (Rohde et al. 2003).
PMID: 14527956
Next: step 3, step 9, step 5

Reaction 5: PI is phosphorylated to PI3P by PIK3C2A/3 at the Golgi membrane
Equation: PI [Golgi membrane] + ATP [cytosol] → ADP [cytosol] + PI3P [Golgi membrane]
Catalyst: PIK3C2A/3 [cytosol], 1-phosphatidylinositol-3-kinase activity (EC 2.7.1.137)
At the Golgi membrane, phosphatidylinositol 3-kinase catalytic subunit type 3 (PIK3C3) aka VPS34 is bound to phosphoinositide 3-kinase regulatory subunit 4 (PIK3R4). This PIK3C3:PIK2R4 complex and phosphatidylinositol-4-phosphate 3-kinase C2 domain-containing subunit alpha (PIK3C2A) phosphorylate phosphatidylinositol (PI) to phosphatidylinositol 3-phosphate (PI3P).
The following lists the above proteins with their corresponding literature references: PIK3C3:PIK2R4 (Panaretou et al. 1997, Volinia et al. 1995) and PIK3C2A (Arcaro et al. 2000, Domin et al. 2000).
Where:
  PI3P = 1-phosphatidyl-1D-myo-inositol 3-phosphate(3-)
  PIK3C2A/3 = any of PIK3C3:Mn2+:PIK3R4:Mn2+, PIK3C2A:Ca2+/Mg2+
  PIK3C3:Mn2+:PIK3R4:Mn2+ = complex of PIK3C3:Mn2+, PIK3R4:Mn2+
  PIK3C3:Mn2+ = complex of PIK3C3, Mn2+
  PIK3R4:Mn2+ = complex of PIK3R4, Mn2+
  PIK3C2A:Ca2+/Mg2+ = complex of Ca2+/Mg2+, PIK3C2A
  Ca2+/Mg2+ = any of Ca2+, Mg2+
PMID: 10766823, 7628435, 8999962, 10805725
Follows, from another pathway: PI is exchanged with PC by PITPNB (in PI and PC transport between ER and Golgi membranes)
Next: step 8, step 6

Reaction 6: PI3P is phosphorylated to PI(3,5)P2 by PIKFYVE at the Golgi membrane
Equation: PI3P [Golgi membrane] + ATP [cytosol] → ADP [cytosol] + PI(3,5)P2 [Golgi membrane]
Catalyst: PIKFYVE:VAC14:FIG4 [Golgi membrane], 1-phosphatidylinositol-3-phosphate 5-kinase activity (active unit: PIKFYVE) (EC 2.7.1.150)
At the Golgi membrane, the PAS complex, consisting of FYVE finger-containing phosphoinositide kinase (PIKFYVE), yeast VAC14 homologue (VAC14), and polyphosphoinositide phosphatase aka SAC3 (FIG4), binds to the membrane via PIKFYVE's FYVE finger (Sbrissa et al. 2002). The PIKFYVE kinase component phosphorylates phosphatidylinositol 3-phosphate (PI3P) to phosphatidylinositol 3,5-bisphosphate PI(3,5)P2 (Sbrissa et al. 1999, McEwen et al. 1999). The PAS complex is present in the cytosol and is recruited to the membrane (Sbrissa et al. 2007). VAC14 acts as a scaffolding protein via its C-terminal domain (Sbrissa et al. 2008).
Where:
  PI(3,5)P2 = 1-phosphatidyl-1D-myo-inositol 3,5-bisphosphate(5-)
  PIKFYVE:VAC14:FIG4 = complex of VAC14, FIG4, PIKFYVE
PMID: 10419465, 17556371, 18950639, 10567352, 11706043
Next: step 7

Reaction 7: PI(3,5)P2 is dephosphorylated to PI3P by FIG4 at the Golgi membrane
Equation: PI(3,5)P2 [Golgi membrane] + H2O [cytosol] → Pi [cytosol] + PI3P [Golgi membrane]
Catalyst: PIKFYVE:VAC14:FIG4 [Golgi membrane], phosphatidylinositol-3,5-bisphosphate 5-phosphatase activity (active unit: PIKFYVE) (EC 3.1.3)
At the Golgi membrane, the PAS complex, consisting of FYVE finger-containing phosphoinositide kinase (PIKFYVE), yeast VAC14 homologue (VAC14), and polyphosphoinositide phosphatase aka SAC3 (FIG4), binds to the membrane via PIKFYVE's FYVE finger. The FIG4 phosphatase component dephosphorylates phosphatidylinositol 3,5-bisphosphate (PI(3,5)P2) to phosphatidylinositol 3-phosphate (PI3P) (Sbrissa et al. 2007, Sbrissa et al. 2008).
PMID: 17556371, 18950639
Follows, from another pathway: PI(3,5)P2 transports from the early endosome membrane to the Golgi membrane (in PIPs transport between early endosome and Golgi membranes); PI(3,5)P2 transports from the late endosome membrane to the Golgi membrane (in PIPs transport between late endosome and Golgi membranes)
Next: step 8, step 6

Reaction 8: PI3P is dephosphorylated to PI by SACM1L at the Golgi membrane
Equation: PI3P [Golgi membrane] + H2O [cytosol] → Pi [cytosol] + PI [Golgi membrane]
Catalyst: SACM1L [Golgi membrane], phosphatidylinositol-3-phosphate phosphatase activity (EC 3.1.3.64)
At the Golgi membrane, phosphatidylinositide phosphatase SAC1 (SACM1L) dephosphorylates phosphatidylinositol 3-phosphate (PI3P) to phosphatidylinositol (PI) but not as efficiently as phosphatidylinositol 4-phosphate (PI4P) dephosphorylation. No significant activity of this enzyme towards phosphatidylinositol 3,5-bisphosphate (PI(3,5)P2) was detected (Rohde et al. 2003).
PMID: 14527956
Next: step 3, step 9, step 5

Reaction 9: PI is phosphorylated to PI4P by PI4KA/2A/2B at the Golgi membrane
Equation: PI [Golgi membrane] + ATP [cytosol] → PI4P [Golgi membrane] + ADP [cytosol]
Catalyst: PI4KA/2A/2B [cytosol], 1-phosphatidylinositol 4-kinase activity (EC 2.7.1.67)
At the Golgi membrane, phosphatidylinositol 4-kinase alpha (PI4KA) (Gehrmann et al. 1999, Godi et al. 1999), or phosphatidylinositol 4-kinase type 2-alpha/beta (PI4K2A/B) (Balla et al. 2002, Minogue et al. 2001, Wei et al. 2002) phosphorylate phosphatidylinositol (PI) to produce phosphatidylinositol 4-phosphate (PI4P).
Where:
  PI4KA/2A/2B = any of PI4KA, PI4K2A, PI4K2B
PMID: 12324459, 10559940, 11923287, 11279162, 10101268
Follows, from another pathway: PI is exchanged with PC by PITPNB (in PI and PC transport between ER and Golgi membranes)
Next: step 10, step 4
Leads on, in another pathway, to: PI4P transports from the Golgi membrane to the plasma membrane (in PIPs transport between Golgi and plasma membranes)

Reaction 10: PI4P is phosphorylated to PI(3,4)P2 by PIK3C2A/G at the Golgi membrane
Equation: PI4P [Golgi membrane] + ATP [cytosol] → ADP [cytosol] + PI(3,4)P2 [Golgi membrane]
Catalyst: PIK3C2A/G [cytosol], 1-phosphatidylinositol-4-phosphate 3-kinase activity (EC 2.7.1.154)
At the Golgi membrane, phosphatidylinositol-4-phosphate 3-kinase C2 domain-containing subunit alpha (PIK3C2A) (Domin et al. 2000, Arcaro et al. 2000) and phosphatidylinositol-4-phosphate 3-kinase C2 domain-containing subunit gamma (PIK3C2G) (Ono et al. 1998, Rozycka et al. 1998, Misawa et al. 1998) phosphorylate phosphatidylinositol 4-phosphate (PI4P) to phosphatidylinositol 3,4-bisphosphate (PI(3,4)P2). PIK3C2G phosphorylates phosphatidylinositol (PI) and PI4P but not phosphatidylinositol 4,5-bisphosphate (PI(4,5)P2).
Where:
  PI(3,4)P2 = 1-phosphatidyl-1D-myo-inositol 3,4-bisphosphate
  PIK3C2A/G = any of PIK3C2A:Ca2+/Mg2+, PIK3C2G
PMID: 9516481, 10766823, 10805725, 9878262
Next: step 11

Reaction 11: PI(3,4)P2 is dephosphorylated to PI4P by TPTE2 at the Golgi membrane
Equation: PI(3,4)P2 [Golgi membrane] + H2O [cytosol] → PI4P [Golgi membrane] + Pi [cytosol]
Catalyst: TPTE2-like proteins [Golgi membrane], phosphatidylinositol-3,4-bisphosphate 3-phosphatase activity
At the Golgi membrane, phosphatidylinositol-3,4,5-trisphosphate 3-phosphatase (TPTE2) aka TPIP dephosphorylates phosphatidylinositol 3,4-bisphosphate (PI(3,4)P2) to produce phosphatidylinositol 4-phosphate (PI4P) (Tapparel et al. 2000, Walker et al. 2001). The transmembrane phosphatase TPTE2 gamma isoform colocalises in the Golgi and the endoplasmic reticulum (Tapparel et al. 2000).
Where:
  TPTE2-like proteins = any of TPTE2, TPTE
PMID: 11716755, 14659893
Next: step 10, step 4
Leads on, in another pathway, to: PI4P transports from the Golgi membrane to the plasma membrane (in PIPs transport between Golgi and plasma membranes)

Participating genes (18): ARF1, ARF3, FIG4, INPP5E, OCRL, PI4K2A, PI4K2B, PI4KA, PI4KB, PIK3C2A, PIK3C2G, PIK3C3, PIK3R4, PIKFYVE, SACM1L, TPTE, TPTE2, VAC14